Regulog: Rex - Thermoanaerobacterales
Species: Thermoanaerobacterales
Database: RegPrecise 3
Biological process: Energy metabolism
Effector: NADH
Regulator family: Rex
Regulator type: Transcription factor
Regulation mode: repressor
Genomes: Thermoanaerobacter ethanolicus X514 (16 genes); Thermoanaerobacter tengcongensis MB4 (33 genes); Caldicellulosiruptor saccharolyticus DSM 8903 (22 genes)
Most common sites: TTGATTATTTTTTAACAA, TTGATATAAATTTTACAA, TTGATATTTTATTGACAT, TTGATAAAATTTTATCAA, TTGTTGAAAAATTAACAA, TTGTTAAAAATTTAATAA

Regulated gene orthologs, most conserved first:
- hydG ([Fe] hydrogenase maturation protein HydG): 3 of 3 genomes (Teth514_0530, TTE1568, Csac_2424)
- hydC (NAD-reducing Fe-hydrogenase, subunit HydC (EC 1.12.7.2)): 3 of 3 genomes (Teth514_2142, TTE0890, Csac_1860)
- CLOLEP_03890 (histidine kinase): 3 of 3 genomes (Teth514_2141, TTE0891, Csac_1861)
- hydD (NAD-reducing Fe-hydrogenase, ferredoxin subunit HydD (EC 1.12.7.2)): 3 of 3 genomes (Teth514_2140, TTE0892, Csac_1862)
- hydB (NAD-reducing Fe-hydrogenase, subunit HydB (EC 1.12.7.2)): 3 of 3 genomes (Teth514_2139, TTE0893, Csac_1863)
- hydA (NAD-reducing Fe-hydrogenase, subunit HydA (EC 1.12.7.2)): 3 of 3 genomes (Teth514_2138, TTE0894, Csac_1864)
- rex (Redox-sensitive transcriptional regulator Rex): 3 of 3 genomes (Teth514_0496, TTE0543, Csac_1220)
- fnorB (ferredoxin-NADP(+) reductase subunit beta): 2 of 3 genomes (Teth514_0652, TTE0694)
- fnorA (ferredoxin-NADP(+) reductase subunit alpha): 2 of 3 genomes (Teth514_0651, TTE0693)
- adhB (Alcohol dehydrogenase (EC 1.1.1.1), Zn-dependent): 2 of 3 genomes (Teth514_0653, TTE0695)
- adhA (Alcohol dehydrogenase (EC 1.1.1.1), Fe-dependent): 2 of 3 genomes (Teth514_0564, TTE0696)
- TTE0622 (membrane spanning protein): 2 of 3 genomes (Teth514_0252, TTE0622)
- noxE (NADH oxidase (EC 1.6.99.3)): 2 of 3 genomes (Teth514_1131, TTE1884)
- COG4739 (Ferredoxin domain containing protein): 2 of 3 genomes (Teth514_0970, TTE2157)
- echA (Energy-conserving Ni-Fe hydrogenase (ferredoxin), subunit A): 2 of 3 genomes (TTE0123, Csac_1534)
- echB (Energy-conserving Ni-Fe hydrogenase (ferredoxin), subunit B): 2 of 3 genomes (TTE0124, Csac_1535)
- echC (Energy-conserving Ni-Fe hydrogenase (ferredoxin), subunit C): 2 of 3 genomes (TTE0125, Csac_1536)
- echD (Energy-conserving Ni-Fe hydrogenase (ferredoxin), subunit D): 2 of 3 genomes (TTE0126, Csac_1537)
- echE (Energy-conserving Ni-Fe hydrogenase (ferredoxin), subunit E): 2 of 3 genomes (TTE0127, Csac_1538)
- echF (Energy-conserving Ni-Fe hydrogenase (ferredoxin), subunit F): 2 of 3 genomes (TTE0128, Csac_1539)
- hypA ([NiFe] hydrogenase nickel incorporation protein HypA): 2 of 3 genomes (TTE0129, Csac_1540)
- hypB ([NiFe] hydrogenase nickel incorporation-associated protein HypB): 2 of 3 genomes (TTE0130, Csac_1541)
- hypF ([NiFe] hydrogenase metallocenter assembly protein HypF): 2 of 3 genomes (TTE0131, Csac_1542)
- hypC ([NiFe] hydrogenase metallocenter assembly protein HypC): 2 of 3 genomes (TTE0132, Csac_1543)
- hypD ([NiFe] hydrogenase metallocenter assembly protein HypD): 2 of 3 genomes (TTE0133, Csac_1544)
- hypE ([NiFe] hydrogenase metallocenter assembly protein HypE): 2 of 3 genomes (TTE0134, Csac_1545)
- adhE (Alcohol dehydrogenase (EC 1.1.1.1), Fe-dependent; Acetaldehyde dehydrogenase (EC 1.2.1.10)): 1 of 3 genomes (Teth514_0627)
- ndh (NADH dehydrogenase (EC 1.6.99.3)): 1 of 3 genomes (TTE2486)
- bcd (Butyryl-CoA dehydrogenase (EC 1.3.99.2)): 1 of 3 genomes (TTE0545)
- etfB (Electron transfer flavoprotein, beta subunit): 1 of 3 genomes (TTE0546)
- etfA (Electron transfer flavoprotein, alpha subunit): 1 of 3 genomes (TTE0547)
- hbd (3-hydroxybutyryl-CoA dehydrogenase (EC 1.1.1.157)): 1 of 3 genomes (TTE0548)
- acoA (Acetyl-CoA acetyltransferase (EC 2.3.1.9)): 1 of 3 genomes (TTE0549)
- PF00724 (NADH:flavin oxidoreductase): 1 of 3 genomes (TTE2131)
- adhA3 (Alcohol dehydrogenase (EC 1.1.1.1), iron-containing): 1 of 3 genomes (Csac_0622)
- adhA2 (Alcohol dehydrogenase (EC 1.1.1.1), Fe-containing): 1 of 3 genomes (Csac_0407)
